Tll2 (MGI:MGI:1346044)
Organism: Mus musculus
Type: Gene Ontology causal activity model

Annotated activities:
- Tll2 acts causally upstream of or within negative regulation of skeletal muscle tissue growth [mutant phenotype: PMID 18286185]